Category: Placenta
Organism: Homo sapiens
Source: UniProt tissue, tissue

Members (1936):
1. A2ML1, A4GALT, AASDHPPT, AATF, ABAT, ABCA12, ABCA3, ABCA5, ABCB10, ABCC11, ABCG2, ABHD14B, ABI3, ABI3BP, ACACA, ACAD8, ACBD6, ACER2, ACER3, ACKR2, ACOT2, ACOT4, ACOX2, ACSL1, ACTL8, ACTR3C, ACY1, ADA2, ADAM12, ADAM17, ADAM33, ADAMTS14, ADAMTS20, ADAMTS4, ADAMTS6, ADAMTS7, ADAMTS8, ADAMTS9, ADAMTSL4, ADAP2, ADARB1, ADCY10, ADCY3, ADCY9, ADCYAP1R1, ADGRA2, ADGRE2, ADGRG6, ADIPOR1, ADIPOR2
2. ADK, ADNP, ADTRP, AFF2, AFF4, AGPAT1, AGR2, AHSA1, AIFM2, AIG1, AIP, AK3, AK6, AKAP13, AKAP17A, AKAP7, AKIRIN1, AKR1A1, AKR1B15, AKR1C3, ALCAM, ALDH3B2, ALDH4A1, ALDH5A1, ALG10B, ALG5, ALKBH7, ALPP, AMBP, AMOT, ANAPC11, ANGPTL1, ANGPTL4, ANKK1, ANKRD30A, ANLN, ANO10, ANO5, ANP32A, ANP32B, ANTXR2, ANXA1, ANXA7, AOC1, AOC3, APC, APH1A, APH1B, API5, APIP
3. APLP2, APMAP, APOBR, APOD, APOL1, APOL2, APOL3, APOL4, APOL6, APRG1, AQP1, AQP10, ARAP1, ARAP2, ARFGEF1, ARFGEF2, ARFIP1, ARG2, ARHGAP17, ARHGAP19, ARHGAP21, ARHGAP23, ARHGAP29, ARHGAP4, ARHGAP6, ARHGAP8, ARHGEF5, ARID1A, ARID3B, ARL1, ARL4C, ARMC10, ARMS2, ARRDC3, ARSD, ARSI, ARSK, ARTN, ASAP2, ASB8, ASCL2, ASMTL, ASXL1, ATF7, ATG3, ATIC, ATM, ATMIN, ATN1, ATP10D
4. ATP13A4, ATP2A2, ATP6AP2, ATP6V0E2, ATP6V1C2, ATP8A1, ATXN2, AUNIP, AUP1, AURKB, AUTS2, B3GALNT1, B3GALT4, B3GNT3, B3GNT5, B4GALT3, B4GALT4, B4GALT7, B4GAT1, BABAM2, BACE2, BAIAP2, BAMBI, BANF1, BANF2, BAP1, BARX2, BATF, BAZ1B, BAZ2A, BBS9, BCAS3, BCAS4, BCCIP, BCL2L12, BCL2L13, BCL6B, BDNF, BEST4, BGN, BHLHE41, BICRA, BID, BIN2, BIRC7, BLTP2, BMAL2, BMP2, BNC1, BNIP1
5. BNIPL, BOC, BPNT1, BRCC3, BRD8, BST1, BST2, BTN3A1, C11orf24, C1GALT1, C1RL, C1orf52, C3AR1, CA5B, CACNA1G, CACNA2D2, CADM3, CALHM2, CALHM4, CALHM6, CALU, CAMK2N2, CAPN6, CAPS2, CARD10, CARD14, CARD16, CARD18, CARD19, CARD8, CARD9, CARMIL1, CASP2, CASR, CATIP, CAVIN2, CBLB, CBY1, CCDC134, CCDC30, CCDC50, CCDC80, CCHCR1, CCKBR, CCL15, CCL18, CCL23, CCL27, CCL8, CCN4
6. CCN6, CCNB1IP1, CCNE1, CCNE2, CCNF, CD109, CD274, CD300LF, CD300LG, CD38, CD44, CDC37L1, CDC42BPB, CDCA4, CDCP1, CDH20, CDIP1, CDIPT, CDK5RAP1, CDK5RAP2, CDK5RAP3, CDKL5, CDO1, CDS1, CDS2, CEACAM3, CECR2, CELF2, CEMIP, CENPK, CENPU, CEP20, CEP290, CEP350, CEP55, CERK, CERKL, CERS2, CES1P1, CFLAR, CGB1, CGB2, CGGBP1, CGN, CHCHD3, CHERP, CHI3L2, CHMP1A, CHMP1B, CHMP2B
7. CHMP3, CHMP4A, CHMP4B, CHN2, CHPF, CHPF2, CHPT1, CHRAC1, CHST11, CHST14, CHST2, CHST3, CHST7, CHST8, CHSY1, CILK1, CIR1, CKAP5, CKLF, CLDN23, CLEC7A, CLIC1, CLIC3, CLIC4, CLIC6, CLMP, CLOCK, CLPP, CLPX, CLSTN1, CLSTN3, CMA1, CMAS, CMTM3, CMTM6, CNIH1, CNNM2, CNOT1, CNOT2, CNOT6L, CNTN5, COASY, COL11A1, COL12A1, COL15A1, COL16A1, COL18A1, COL21A1, COL4A1, COL4A3
8. COLEC10, COLEC12, COLGALT1, COMMD1, COMMD6, COMT, COP1, COQ5, COTL1, CPD, CPQ, CPTP, CPVL, CPZ, CRAT, CRB2, CRB3, CREB3L2, CRELD1, CRELD2, CRH, CRIM1, CRLF1, CRY2, CSE1L, CSF3R, CSGALNACT1, CSNK1D, CSNK1E, CSPG4, CSRNP1, CST5, CST9, CT47A11, CTAG2, CTAGE3P, CTAGE4, CTDSP1, CTF1, CTNNBL1, CTNS, CTSC, CTSF, CTTNBP2, CUBN, CUL7, CXCL11, CXCL14, CXCR3, CXCR4
9. CYP19A1, CYP1A1, CYP26A1, CYP2F1, CYP2S1, CYP4V2, CYSLTR1, CYSLTR2, DAB2, DAPP1, DAZAP1, DBN1, DCLRE1A, DCN, DCP1A, DCUN1D1, DCX, DDAH2, DDR1, DDR2, DDX28, DDX50, DDX56, DENR, DEPP1, DERL3, DEXI, DGCR6, DGCR6L, DGKK, DHRS2, DHRS3, DHRS9, DHX32, DIAPH1, DIO2, DIO3, DIP2B, DKK1, DLG5, DLGAP5, DLL1, DLX4, DMKN, DMXL1, DNAJB4, DNAJB6, DNAJB9, DNAJC21, DNAJC5
10. DNAJC9, DNMT1, DNMT3A, DNMT3B, DNPH1, DOCK1, DOCK9, DPH1, DPH2, DPP3, DPP8, DPT, DPY19L2P1, DRAM2, DRG1, DSCR10, DSCR4, DSCR8, DSG4, DSTYK, DTL, DUOX1, DUS2, DUSP22, DYNC2LI1, DYNLRB1, DYNLRB2, DYNLT1, DYSF, DZIP3, E2F2, E2F4, E2F6, EAF1, EAF2, EAPP, ECE1, EDARADD, EDNRA, EED, EFS, EGLN1, EGLN2, EGLN3, EHD2, EHD3, EHF, EID1, EID2, EIF2A
11. ELAC1, ELAC2, ELF1, ELF2, ELF4, ELF5, ELL, ELMO1, ELMO2, ELMOD2, EMC8, EMILIN1, EMILIN2, ENG, ENPP2, ENTPD1, ENTPD2, EOLA1, EPAS1, EPB41L1, EPHA3, EPHB2, EPHB4, EPHB6, EPM2A, EPM2AIP1, EPS8, EPS8L1, EPS8L2, EPSTI1, EPYC, EREG, ERLIN1, ERV3-1, ERVFRD-1, ERVK-5, ERVK-6, ERVK-7, ERVMER34-1, ERVPABLB-1, ERVS71-1, ERVV-1, ERVV-2, ESCO1, ESCO2, ESR2, ESS2, ESX1, ETFB, ETNK1
12. ETV1, EVA1A, EVC2, EXO1, EXOC2, EYA2, F3, FAAH, FAM3A, FAM3D, FASTK, FBLIM1, FBLN1, FBLN2, FBLN5, FBN2, FBN3, FBXL2, FBXL4, FCGBP, FCHSD2, FCRL1, FCRL6, FCRLB, FERMT1, FERMT3, FEZ2, FGD1, FGD4, FHL1, FIBP, FKRP, FLG, FLG2, FLNB, FLNC, FLRT3, FLT1, FLT4, FLVCR2, FMNL1, FMR1, FNIP2, FOCAD, FOLR1, FOLR2, FOXE1, FOXF1, FOXF2, FOXO1
13. FOXO4, FRG1, FRYL, FRZB, FUT10, FXYD1, FZD1, FZD10, FZD2, FZD4, FZD6, FZD7, G6PC3, GABARAP, GABARAPL1, GABARAPL3, GABRE, GAL3ST4, GALC, GALNT12, GALNT14, GALNT15, GALNT3, GALNT6, GALNT8, GALNT9, GANAB, GAS2L3, GAS8, GATM, GBA2, GBGT1, GCM1, GCNT4, GDF15, GFPT2, GFRA2, GGNBP2, GGT1, GGTLC2, GH2, GIMAP6, GIMAP8, GJB7, GJD4, GLB1, GLDN, GLG1, GLI1, GLI3
14. GLIS2, GLOD4, GLRX2, GLRX3, GLS, GLS2, GMDS, GMEB2, GMFG, GMPR2, GNB1L, GNB4, GNE, GNPDA2, GNPTAB, GOLGA6A, GPAT3, GPBAR1, GPC3, GPER1, GPR137B, GPR37, GPR65, GPR78, GPR84, GPR85, GPR87, GPRC5B, GPRC5D, GPRC6A, GPSM3, GRHL1, GRHL2, GRHL3, GRK5, GSDME, GSKIP, GSTA4, GSTO1, GSTZ1, GTDC1, GULP1, HACD2, HACD4, HAPLN3, HAUS1, HBS1L, HCRT, HDAC8, HEBP2
15. HELZ2, HERC4, HERC5, HERC6, HES2, HEXIM1, HGSNAT, HID1, HIF3A, HINFP, HIP1R, HIPK3, HIRA, HJURP, HLCS, HLTF, HM13, HMBOX1, HMGB3, HMGN3, HNF4G, HNRNPDL, HNRNPLL, HOPX, HPGDS, HPS3, HPS5, HPSE, HS3ST1, HS3ST2, HS3ST3A1, HS3ST3B1, HSD11B2, HSD17B14, HSD17B2, HSD17B6, HSD17B8, HSD3B1, HSDL1, HSH2D, HTATIP2, HTD2, HTR2B, HTR3A, HTR3B, HTRA1, HTRA3, HUWE1, HYAL1, HYAL4
16. HYCC1, IDO2, IDS, IFIH1, IFIT3, IFRD2, IFT25, IFT74, IFT81, IGF1R, IGF2, IGF2BP1, IGF2BP2, IGF2BP3, IGFL2, IGSF3, IKBKB, IKBKE, IKBKG, IL15, IL17RC, IL18BP, IL18R1, IL18RAP, IL1RAP, IL1RAPL1, IL1RAPL2, IL1RL1, IL22RA2, IL27, IL31RA, IL33, IL36B, IL37, ILK, ILVBL, INE1, ING3, INHA, INMT, INSL4, INSR, INTS6, IPMK, IPPK, IQGAP1, IQSEC1, IQSEC2, ISCU, ISM2
17. ISYNA1, ITGA11, ITGA5, ITGA6, ITGB4, ITGB8, ITIH5, ITPK1, ITPKC, JADE3, JAG2, JAM2, JAM3, JAZF1, JMJD6, JPT1, KAT14, KCMF1, KCNAB3, KCNE2, KCNE5, KCNG1, KCNG2, KCNH5, KCNJ2, KCNK1, KCNK15, KCNK3, KCNK5, KCNK6, KCNQ1, KDM3B, KDSR, KHDRBS2, KIF16B, KIF1B, KIF2B, KIF2C, KIF7, KISS1, KISS1R, KL, KLF5, KLK14, KLK6, KLK7, KLK8, KLRF1, KMO, KMT2B
18. KMT2C, KNL1, KRT13, KRT18, KRT24, KYNU, L2HGDH, LAMA2, LAMA4, LAMA5, LAMP2, LAMTOR5, LANCL1, LARGE2, LAT2, LBH, LBR, LCE1A, LCE1B, LCE1C, LCE1D, LCE1E, LCE1F, LCE2A, LCE2B, LCE2C, LCE2D, LCE3A, LCE3B, LCE3C, LCE3D, LCE3E, LCE4A, LCE5A, LCLAT1, LDB3, LDLRAD3, LDLRAP1, LDOC1, LEMD3, LEO1, LEPROT, LGALS1, LGALS13, LGALS14, LGALS9, LGI2, LGMN, LGR5, LHFPL6
19. LIMA1, LIN28A, LIN28B, LIN7A, LIPA, LIPG, LIPT1, LITAF, LLGL1, LMAN2L, LMBR1L, LNPEP, LNX1, LOX, LOXL2, LOXL3, LPAR1, LPAR2, LPAR3, LPGAT1, LPIN2, LRIF1, LRP10, LRP12, LRP2, LRP8, LRPPRC, LRRC1, LRRC15, LRRC3, LRRK2, LST1, LTBP2, LTBP4, LTF, LTO1, LUZP6, LVRN, LYN, LYPD3, LYZL2, LZTS1, MACF1, MADCAM1, MAFIP, MAGEA10, MAGEA3, MAGEA4, MAGEA8, MAGEA9B
20. MAGEB2, MAGEL2, MAML2, MAMSTR, MAN1A2, MAN1C1, MANBA, MANEA, MAP1LC3C, MAP1S, MAP2K7, MAP3K11, MAP3K13, MAP3K4, MAP4K2, MAP4K3, MAP4K4, MAPK11, MAPK14, MAPK6, MAPK7, MARCHF4, MATN4, MAVS, MBD2, MBD5, MBNL1, MBNL2, MBNL3, MBTPS2, MCF2, MCM8, ME1, MECR, MED13L, MED15, MED24, MED25, MED28, MED30, MEFV, MELK, MELTF, MFSD2A, MGARP, MGST2, MGST3, MID1, MINPP1, MIPOL1
21. MLX, MLYCD, MMP15, MMP16, MMP19, MMP21, MMP26, MMRN1, MOB1A, MOB1B, MOK, MORC3, MORC4, MPDZ, MPLKIP, MPV17, MPZL1, MRC2, MRM2, MRPL43, MRPS30, MRTFA, MSL3, MSLN, MSR1, MSRB2, MTHFD1L, MTHFD2L, MTMR12, MTMR14, MTMR4, MTR, MUC20, MUC22, MUC4, MUL1, MVD, MXRA5, MYCBP, MYH14, MYH3, MYNN, MYO15A, MYO18B, MYO6, MYO9A, MYOCD, MYOF, MYZAP, NAA80
22. NAALAD2, NAALADL2, NAGLU, NAGS, NAIP, NAMPT, NAV1, NAV2, NAV3, NCKIPSD, NCOA3, NDEL1, NDFIP1, NDFIP2, NDN, NDOR1, NDST3, NDUFA13, NECTIN3, NECTIN4, NEDD9, NEIL2, NEK4, NELFA, NELFB, NELFCD, NELFE, NEU1, NEU3, NEXN, NFATC1, NFATC2, NFATC4, NFKBIE, NFKBIZ, NHERF1, NHP2, NHS, NID2, NINJ2, NIPBL, NIPSNAP3A, NIT1, NIT2, NKD1, NLRC4, NLRP2, NLRP2B, NME1, NMES1
23. NMI, NMNAT1, NMNAT3, NMT1, NNMT, NOB1, NOC3L, NOD1, NOL3, NONO, NOP53, NOS3, NOSTRIN, NOTCH4, NOX5, NPB, NPC2, NPFFR2, NPHP3, NPL, NPNT, NPRL2, NPW, NR2F6, NR4A3, NRBF2, NRG1, NRG3, NRP1, NRXN3, NSDHL, NSUN5, NT5C1B, NT5DC3, NTF4, NUAK1, NUCB1, NUDC, NUDT21, NUDT3, NUDT7, NUFIP1, NUP155, NUPR1, NVL, OCC1, OCIAD1, OCRL, ODAPH, OGA
24. OGT, OLFML3, OLR1, OPRK1, OPTN, OR51E1, ORMDL1, ORMDL2, ORMDL3, OSBPL3, OSCP1, OSGEP, OTOF, OTUD5, OVOL1, OXGR1, P2RY13, P2RY14, P3H2, P3H4, P4HA1, P4HA2, P4HA3, P4HTM, PA2G4, PACSIN3, PADI1, PAGE4, PAIP2, PAK1IP1, PAPPA, PAPPA2, PAQR7, PARD3B, PARD6A, PARD6B, PARK7, PARM1, PARP10, PARP2, PARP3, PARP4, PASK, PBK, PCDH12, PCLAF, PCNT, PCOLCE2, PCSK4, PCSK6
25. PCTP, PCYT1A, PCYT1B, PDCD1LG2, PDCD5, PDE2A, PDE4DIP, PDE5A, PDE8B, PDE9A, PDGFB, PDGFD, PDK2, PDLIM1, PDPN, PDZRN3, PEG10, PEG3, PELI3, PER1, PER2, PEX26, PEX5, PFN2, PGAP3, PGAP6, PGM3, PHF1, PHF11, PHF19, PHF20, PHF7, PHLDA2, PI4K2A, PI4KA, PID1, PIH1D1, PIK3C2A, PIK3C2B, PIM3, PINK1, PIP4K2B, PIP5K1A, PITPNM2, PITRM1, PKD1L2, PKD1L3, PKN1, PLA1A, PLA2G15
26. PLA2G2A, PLA2G2D, PLA2G2E, PLA2G2F, PLA2G3, PLA2G5, PLA2R1, PLAAT2, PLAC1, PLCD1, PLD1, PLEC, PLEKHA1, PLEKHA2, PLEKHF1, PLEKHF2, PLEKHG6, PLEKHM1, PLEKHO1, PLK1, PLK3, PLOD3, PLPP2, PLPP3, PLPP6, PLPPR5, PLSCR1, PLSCR3, PLSCR4, PLTP, PLVAP, PLXNB3, PLXNC1, PLXND1, PMVK, PNISR, PNN, PNO1, PNPLA4, PNPLA6, PNPLA8, POFUT1, POFUT2, POGLUT1, POLE3, POLK, POMT1, PON1, PON2, POSTN
27. POTED, POU5F2, PPARD, PPARG, PPIE, PPIL2, PPM1L, PPOX, PPP1R10, PPP1R12B, PPP1R13L, PPP1R3B, PPP1R8, PPP2R3A, PPP2R5C, PPP6C, PPP6R2, PPP6R3, PPRC1, PRAC2, PRCP, PREX2, PRG2, PRG3, PRICKLE1, PRKAG2, PRKG1, PRLR, PRODH, PROK1, PROM1, PROM2, PRPF40B, PRR5, PRRC1, PRSS22, PRSS36, PSD4, PSEN2, PSENEN, PSMD2, PSORS1C1, PSPC1, PSTPIP1, PTAFR, PTCH1, PTEN, PTGER2, PTK6, PTK7
28. PTOV1, PTPN2, PTPRK, PTPRO, PTPRR, PTPRU, PUF60, PUM2, PWP1, PXDN, PXYLP1, PYCARD, Q1T7F1, QSOX1, QSOX2, R3HCC1L, RAB11FIP5, RAB27A, RAB2B, RAB31, RAB3C, RAB3IP, RAB7B, RABAC1, RAC3, RACGAP1, RAD51, RAI14, RALY, RANBP9, RAPGEF1, RAPGEF2, RAPGEF6, RARRES2, RASD1, RASGRF2, RASGRP2, RASGRP4, RASIP1, RASL11B, RASSF2, RASSF6, RBAK, RBBP6, RBM14, RBM23, RBM4, RBMS1, RBMS3, RBPMS
29. RCAN2, RDH10, REEP2, REG3G, RELL1, RELL2, RERG, RETN, RFK, RFPL3S, RFX7, RGCC, RGS19, RHBDF1, RHCG, RHOBTB1, RHOBTB3, RHOD, RHOU, RHOV, RHOXF1, RHPN2, RIN1, RIOX2, RIPK2, RIPK3, RLN1, RLN2, RNASE6, RNASE8, RNF11, RNF135, RNF139, RNF7, RNPC3, RP1, RPAIN, RPGR, RPS24, RPS6KA5, RPS6KC1, RPTOR, RRAD, RRAS2, RREB1, RSF1, RSL1D1, RSPO3, RTKN, RTN4IP1
30. RTN4RL1, RTN4RL2, RTP3, RTRAF, RXFP1, RXFP3, RXFP4, RYBP, RYR2, RYR3, S100A14, S100P, S1PR3, S1PR5, SAMHD1, SAP30, SARM1, SASH1, SCARF2, SCHIP1, SCMH1, SCML2, SCN11A, SCN1B, SCNN1A, SCNN1B, SCP2, SCRIB, SDAD1, SDC1, SDCBP, SDR16C5, SEC24D, SELENOI, SELENON, SEMA4D, SEMA7A, SEPTIN10, SERBP1, SERINC5, SERPINB11, SERPINB6, SETMAR, SETX, SF1, SGCB, SGK1, SGK3, SGO1, SGPP1
31. SGPP2, SH2D2A, SH2D3A, SH3BGRL2, SH3D19, SH3GL1, SH3GLB1, SHARPIN, SHOX, SHOX2, SHPK, SHROOM2, SHROOM4, SIGLEC12, SIGLEC5, SIGLEC7, SIGLEC9, SIGMAR1, SIKE1, SIL1, SIRPA, SIRPG, SIRT2, SLA, SLA2, SLC10A4, SLC10A6, SLC10A7, SLC12A6, SLC12A9, SLC13A3, SLC13A4, SLC16A10, SLC17A4, SLC17A5, SLC18B1, SLC19A1, SLC19A2, SLC19A3, SLC1A3, SLC1A5, SLC22A15, SLC22A2, SLC22A3, SLC22A4, SLC22A5, SLC22A6, SLC25A13, SLC25A21, SLC25A28
32. SLC26A11, SLC26A6, SLC26A7, SLC27A2, SLC27A6, SLC28A2, SLC28A3, SLC29A1, SLC29A2, SLC29A3, SLC2A12, SLC2A4RG, SLC2A9, SLC30A10, SLC31A2, SLC33A1, SLC35B2, SLC35D2, SLC35G5, SLC35G6, SLC38A1, SLC39A6, SLC39A8, SLC3A2, SLC40A1, SLC43A2, SLC46A1, SLC48A1, SLC49A4, SLC4A5, SLC52A1, SLC5A11, SLC5A6, SLC67A1-AS, SLC6A12, SLC6A6, SLC6A9, SLC7A10, SLC7A2, SLC7A5, SLC7A7, SLC7A8, SLC7A9, SLC8A1, SLCO1B1, SLCO1B3, SLCO6A1, SMAD2, SMAD9, SMARCC1
33. SMARCD1, SMARCD3, SMG1, SMR3B, SNAI2, SNAP23, SNAP29, SNCAIP, SNTA1, SNX16, SNX9, SOCS2, SOCS3, SOD3, SORBS3, SORT1, SOX12, SOX13, SOX17, SOX18, SP110, SP140, SPACA3, SPAG5, SPARCL1, SPAST, SPATA13, SPATA9, SPDYA, SPDYC, SPESP1, SPG21, SPIN2B, SPINK9, SPINT2, SPMIP8, SPTBN2, SPX, SRPX, SRPX2, SRRM2, SRSF9, SSC5D, ST13P4, ST3GAL1, ST3GAL2, ST3GAL3, ST3GAL5, ST6GALNAC2, ST8SIA4
34. STAB1, STARD8, STAT3, STAU1, STBD1, STEAP3, STEAP4, STH, STK10, STK17A, STK17B, STK33, STK39, STK40, STMN1, STOX1, STT3A, STT3B, STUB1, STX3, STX8, STXBP2, STYK1, SULF2, SULT1A3, SULT1B1, SULT2B1, SUMF1, SUMF2, SUMO1P1, SUPT3H, SUSD2, SVEP1, SYAP1, SYNCRIP, SYNE1, SYNE2, SYNGR3, SYTL5, TAAR6, TAC4, TACSTD2, TAOK1, TARDBP, TBC1D2, TBC1D7, TBKBP1, TBX2, TCEAL1, TCF4
35. TDRD3, TEAD1, TEAD3, TEAD4, TEK, TESC, TFAP2D, TFDP1, TFDP2, TFPI2, TGFBI, TGFBR1, TGS1, THAP1, THAP3, THUMPD2, TICAM2, TIMELESS, TIMM17B, TIMM8A, TINAGL1, TINF2, TIRAP, TJP2, TLCD3A, TLE3, TLE5, TLK2, TLR3, TLR4, TLR7, TM7SF2, TM9SF1, TM9SF2, TMC1, TMC6, TMC8, TMCO1, TMEFF1, TMEM115, TMEM150B, TMEM183BP, TMEM204, TMEM260, TMEM43, TMEM74, TMPRSS13, TMPRSS9, TMX1, TMX3
36. TNFAIP8, TNFRSF10B, TNFRSF10C, TNFRSF10D, TNFRSF11B, TNFRSF12A, TNFRSF21, TNFSF11, TNFSF12, TNFSF13B, TNFSF14, TNFSF15, TNFSF9, TNIP3, TNKS2, TNS2, TNS3, TNS4, TOM1, TOPBP1, TOPORS, TOR3A, TP53I13, TP53TG3E, TP63, TP73, TPD52, TPP1, TPRA1, TPST1, TPT1, TRA2B, TRAF6, TRAF7, TRAP1, TRAPPC2, TRAPPC2B, TRAPPC9, TREM1, TRIB3, TRIM16, TRIM29, TRIM33, TRIM34, TRIM7, TRIOBP, TRIP10, TRIP11, TRIP6, TRPC3
37. TRPC4, TRPC6, TRPV5, TRPV6, TSC1, TSC2, TSG101, TSKS, TSTD1, TTBK1, TTYH1, TUSC2, TWNK, TXLNG, TXNRD2, TYROBP, UAP1, UBAP1, UBE2I, UBE2V1, UBE2V2, UBE2Z, UBLCP1, UBQLN1, UBQLN4, UBXN4, UCK2, UGDH, UGP2, UGT2B17, UHMK1, ULK1, ULK3, UNC13D, UPF3B, USH2A, USHBP1, USP15, USP16, USP21, USP25, UTP20, VASH1, VASN, VCAN, VEGFC, VGLL3, VHLL, VIPR1, VPS25
38. VPS29, VPS35, VPS37A, VPS39, VPS45, VSIG4, VSIR, VSX1, VTCN1, WASF2, WBP1, WBP11, WDR36, WDR45, WFIKKN1, WFS1, WIPF1, WIPF2, WIPI1, WNK3, WNT2, WNT2B, WNT3A, WNT7A, WWP1, WWP2, WWTR1, XAF1, XG, XK, XKRX, XPNPEP2, XPO1, XPO5, XRN2, XYLT1, YEATS4, YWHAQ, ZACN, ZBED1, ZBED4, ZBTB34, ZC3H12A, ZC3HC1, ZDHHC1, ZDHHC15, ZFAND5, ZFAND6, ZFAT, ZFR
39. ZFYVE16, ZFYVE26, ZG16B, ZKSCAN4, ZMYND19, ZMYND8, ZNF133, ZNF136, ZNF140, ZNF146, ZNF185, ZNF195, ZNF205, ZNF236, ZNF263, ZNF264, ZNF268, ZNF284, ZNF320, ZNF324, ZNF365, ZNF383, ZNF397, ZNF41, ZNF423, ZNF468, ZNF480, ZNF641, ZNF644, ZNF649, ZNF71, ZNF750, ZPLD1, ZXDA, ZXDB, ZXDC